ifnlr1 (ZFIN:ZDB-GENE-071120-5)
GO-CAM causal activity model. Organism: Danio rerio.

Annotated activities:
- ifnlr1 acts causally upstream of or within neuromast development [mutant phenotype: PMID 29453195]